Curated chemical-gene interactions, Comparative Toxicogenomics Database
Organism: Squalius cephalus

The compound results in increased activity of protein:
- CYP1A (PMID 15935488)

Compound: Polychlorinated Biphenyls (MeSH D011078)
